MNXR182400: NADH:ubiquinone oxidoreductase (Na+-translocating)

Reaction: ubiquinol-9 (MNXM1094084) [side 1] + Na(+) (MNXM27) [side 2] + NAD(+) (MNXM8) [side 1] = NADH (MNXM10) [side 1] + ubiquinone-9 (MNXM1363635) [side 1] + H(+) (MNXM1) [side 1] + Na(+) (MNXM27) [side 1]
Mass and charge balanced. Transport between compartments.
Compounds:
- ubiquinol-9 (MNXM1094084; chebi:84424), C54H84O4, charge 0, SMILES COC1=C(O)C(C)=C(C/C=C(\C)CC/C=C(\C)CC/C=C(\C)CC/C=C(\C)CC/C=C(\C)CC/C=C(\C)CC/C=C(\C)CC/C=C(\C)CCC=C(C)C)C(O)=C1OC
- Na(+) (MNXM27; chebi:29101), Na, charge 1, SMILES [Na+]
- NAD(+) (MNXM8; chebi:57540), C21H26N7O14P2, charge -1, SMILES NC(=O)C1=CC=C[N+]([C@@H]2O[C@H](COP(=O)([O-])OP(=O)([O-])OC[C@H]3O[C@@H](N4C=NC5=C4N=CN=C5N)[C@H](O)[C@@H]3O)[C@@H](O)[C@H]2O)=C1
- NADH (MNXM10; chebi:57945), C21H27N7O14P2, charge -2, SMILES NC(=O)C1=CN([C@@H]2O[C@H](COP(=O)([O-])OP(=O)([O-])OC[C@H]3O[C@@H](N4C=NC5=C4N=CN=C5N)[C@H](O)[C@@H]3O)[C@@H](O)[C@H]2O)C=CC1
- ubiquinone-9 (MNXM1363635; chebi:18160), C54H82O4, charge 0, SMILES COC1=C(OC)C(=O)C(C/C=C(\C)CC/C=C(\C)CC/C=C(\C)CC/C=C(\C)CC/C=C(\C)CC/C=C(\C)CC/C=C(\C)CC/C=C(\C)CCC=C(C)C)=C(C)C1=O
- H(+) (MNXM1; mnx:PROTON), H, charge 1, SMILES [H+]
EC numbers: 1.6.5.8 (Transferred entry: 7.2.1.1)

The same reaction in each source database:
- ModelSEED rxn37570 (NADH:ubiquinone oxidoreductase (Na+-translocating); (Na+-NQR); NADH:ubiquinone reductase (Na+-transporting); Na+-translocating NADH-quinone reductase; TRANS-RXN-214.ce.metaexp.CPD-9957_UBIQUINONE-9): NADH [inside] + H+ [inside] + Na+ [inside] + Ubiquinone-9 [inside] = NAD [inside] + Na+ [outside] + ubiquinol(9) [inside]
